PPP2R5D E420K-variant signaling
A disorder-related variant (E420K) of a PP2A-regulatory subunit (PPP2R5D) causes constitutively active AKT-mTOR signaling and uncoordinated cell growth. Cinta M. Papke, et al. J Biol Chem. 2021;296:100313. PMC7952134, F7

PPP2R5D E420K-variant signaling. Diagram of pathway regulation by PPP2R5D containing PP2A-holoenzymes altered in E420K variant HEK-293 cells based on the data presented. Phosphorylation sites shown in blue (hyperphosphorylated) and green (hypophosphorylated) differ in the E420K variant cells as compared with wild-type cells.

Text mining of the figure suggests these Homo sapiens genes: IGF1, IGF1R, AKT2, CTNNB1, PPP2R5D, TSC2, GSK3A, GSK3B, RPS6
